Molybdenum
Ovis aries, Comparative Toxicogenomics Database, MeSH D008982

Molybdenum results in increased expression of protein:
- ITPR1, VDAC1 (PMID 37385403)

Interactions in context:
- 2-aminoethyl diphenylborinate inhibits the reaction [[Molybdenum co-treated with Cadmium Chloride] results in increased expression of CASP1 mRNA] (PMID 37385403)
- 2-aminoethyl diphenylborinate inhibits the reaction [[Molybdenum co-treated with Cadmium Chloride] results in increased expression of CASP1 protein] (PMID 37385403)
- [Molybdenum co-treated with Cadmium Chloride] results in increased expression of CASP1 mRNA (PMID 37385403)
- [Molybdenum co-treated with Cadmium Chloride] results in increased expression of CASP1 protein (PMID 37385403)
- 2-aminoethyl diphenylborinate inhibits the reaction [[Molybdenum co-treated with Cadmium Chloride] results in increased expression of EIF2AK3 mRNA] (PMID 37385403)
- [Cadmium Chloride co-treated with Molybdenum] results in increased expression of EIF2AK3 mRNA (PMID 37385403)
- 2-aminoethyl diphenylborinate inhibits the reaction [[Molybdenum co-treated with Cadmium Chloride] results in increased expression of ERO1A mRNA] (PMID 37385403)
- [Cadmium Chloride co-treated with Molybdenum] results in increased expression of ERO1A mRNA (PMID 37385403)
- 2-aminoethyl diphenylborinate inhibits the reaction [[Molybdenum co-treated with Cadmium Chloride] results in decreased expression of ERP44 mRNA] (PMID 37385403)
- [Molybdenum co-treated with Cadmium Chloride] results in decreased expression of ERP44 mRNA (PMID 37385403)
- 2-aminoethyl diphenylborinate inhibits the reaction [[Molybdenum co-treated with Cadmium Chloride] results in increased expression of HSPA5 mRNA] (PMID 37385403)
- 2-aminoethyl diphenylborinate inhibits the reaction [[Molybdenum co-treated with Cadmium Chloride] results in increased expression of HSPA5 protein] (PMID 37385403)
- [Molybdenum co-treated with Cadmium Chloride] results in increased expression of HSPA5 mRNA (PMID 37385403)
- Molybdenum promotes the reaction [Cadmium Chloride results in increased expression of HSPA9 protein] (PMID 37385403)
- 2-aminoethyl diphenylborinate inhibits the reaction [[Molybdenum co-treated with Cadmium Chloride] results in increased expression of IL1B mRNA] (PMID 37385403)
- [Molybdenum co-treated with Cadmium Chloride] results in increased expression of IL1B mRNA (PMID 37385403)
- 2-aminoethyl diphenylborinate inhibits the reaction [[Molybdenum co-treated with Cadmium Chloride] results in increased expression of IL6 mRNA] (PMID 37385403)
- 2-aminoethyl diphenylborinate inhibits the reaction [[Molybdenum co-treated with Cadmium Chloride] results in increased expression of IL6 protein] (PMID 37385403)
- [Molybdenum co-treated with Cadmium Chloride] results in increased expression of IL6 mRNA (PMID 37385403)
- [Molybdenum co-treated with Cadmium Chloride] results in increased expression of IL6 protein (PMID 37385403)
- 2-aminoethyl diphenylborinate inhibits the reaction [[Molybdenum co-treated with Cadmium Chloride] results in increased expression of ITPR1 mRNA] (PMID 37385403)
- 2-aminoethyl diphenylborinate inhibits the reaction [[Molybdenum co-treated with Cadmium Chloride] results in increased expression of ITPR1 protein] (PMID 37385403)
- [Molybdenum co-treated with Cadmium Chloride] results in increased expression of ITPR1 mRNA (PMID 37385403)
- 2-aminoethyl diphenylborinate inhibits the reaction [[Molybdenum co-treated with Cadmium Chloride] results in increased secretion of LDHA protein] (PMID 37385403)
- [Molybdenum co-treated with Cadmium Chloride] results in increased secretion of LDHA protein (PMID 37385403)
- 2-aminoethyl diphenylborinate inhibits the reaction [[Molybdenum co-treated with Cadmium Chloride] results in decreased expression of MFN1 mRNA] (PMID 37385403)
- [Molybdenum co-treated with Cadmium Chloride] results in decreased expression of MFN1 mRNA (PMID 37385403)
- 2-aminoethyl diphenylborinate inhibits the reaction [[Molybdenum co-treated with Cadmium Chloride] results in decreased expression of MFN2 mRNA] (PMID 37385403)
- [Molybdenum co-treated with Cadmium Chloride] results in decreased expression of MFN2 mRNA (PMID 37385403)
- 2-aminoethyl diphenylborinate inhibits the reaction [[Molybdenum co-treated with Cadmium Chloride] results in increased expression of NLRP3 mRNA] (PMID 37385403)
- 2-aminoethyl diphenylborinate inhibits the reaction [[Molybdenum co-treated with Cadmium Chloride] results in increased expression of NLRP3 protein] (PMID 37385403)
- [Molybdenum co-treated with Cadmium Chloride] results in increased expression of NLRP3 protein (PMID 37385403)
- 2-aminoethyl diphenylborinate inhibits the reaction [[Molybdenum co-treated with Cadmium Chloride] results in increased expression of TNF mRNA] (PMID 37385403)
- [Molybdenum co-treated with Cadmium Chloride] results in increased expression of TNF mRNA (PMID 37385403)
- 2-aminoethyl diphenylborinate inhibits the reaction [[Molybdenum co-treated with Cadmium Chloride] results in increased expression of VDAC1 mRNA] (PMID 37385403)
- 2-aminoethyl diphenylborinate inhibits the reaction [[Molybdenum co-treated with Cadmium Chloride] results in increased expression of VDAC1 protein] (PMID 37385403)
- [Molybdenum co-treated with Cadmium Chloride] results in increased expression of VDAC1 mRNA (PMID 37385403)

Effects on cell and tissue processes:
- 2-aminoethyl diphenylborinate inhibits the reaction [[Molybdenum co-treated with Cadmium Chloride] affects mitochondria-associated endoplasmic reticulum membrane], in Hepatocytes (PMID 37385403)
- [Molybdenum co-treated with Cadmium Chloride] affects mitochondria-associated endoplasmic reticulum membrane, in Hepatocytes (PMID 37385403)
- 2-aminoethyl diphenylborinate inhibits the reaction [[Molybdenum co-treated with Cadmium Chloride] results in increased positive regulation of nitric oxide biosynthetic process], in Hepatocytes (PMID 37385403)
- [Molybdenum co-treated with Cadmium Chloride] results in increased positive regulation of nitric oxide biosynthetic process, in Hepatocytes (PMID 37385403)
- 2-aminoethyl diphenylborinate inhibits the reaction [[Molybdenum co-treated with Cadmium Chloride] results in increased positive regulation of NLRP3 inflammasome complex assembly], in Hepatocytes (PMID 37385403)
- [Molybdenum co-treated with Cadmium Chloride] results in increased positive regulation of NLRP3 inflammasome complex assembly, in Hepatocytes (PMID 37385403)
